Lipopolysaccharides (part 10 of 46)
Homo sapiens, Comparative Toxicogenomics Database, MeSH D008070

- parthenolide inhibits the reaction [Lipopolysaccharides results in increased expression of CXCL8 protein] (PMID 20307528)
- Particulate Matter inhibits the reaction [Lipopolysaccharides results in increased expression of CXCL8 protein] (PMID 23236439)
- Particulate Matter inhibits the reaction [Lipopolysaccharides results in increased secretion of CXCL8 protein] (PMID 30048734)
- PDCD4 protein inhibits the reaction [MIR181C inhibits the reaction [Lipopolysaccharides results in increased expression of CXCL8 protein]] (PMID 39358233)
- [perfluorooctane sulfonic acid co-treated with Lipopolysaccharides] results in decreased expression of CXCL8 protein (PMID 36113621)
- perfluorooctane sulfonic acid inhibits the reaction [Lipopolysaccharides results in increased expression of CXCL8 mRNA] (PMID 21075133)
- perfluorooctane sulfonic acid inhibits the reaction [Lipopolysaccharides results in increased secretion of CXCL8 protein] (PMID 21075133)
- perfluorooctanoic acid inhibits the reaction [Lipopolysaccharides results in increased expression of CXCL8 mRNA] (PMID 21075133)
- perfluorooctanoic acid inhibits the reaction [Lipopolysaccharides results in increased secretion of CXCL8 protein] (PMID 21075133)
- phenethyl isothiocyanate inhibits the reaction [Lipopolysaccharides results in increased expression of CXCL8 mRNA] (PMID 23724058)
- Plant Extracts inhibits the reaction [Lipopolysaccharides results in increased expression of CXCL8 mRNA] (PMID 37664926)
- Polymyxin B inhibits the reaction [[Lipopolysaccharides co-treated with HMGB1 protein] results in increased expression of CXCL8 protein] (PMID 22014880)
- Polymyxin B inhibits the reaction [Lipopolysaccharides results in increased secretion of CXCL8 protein] (PMID 21297082, 21784459)
- poncirin inhibits the reaction [Lipopolysaccharides results in increased secretion of CXCL8 protein] (PMID 28013186)
- PPARA protein affects the reaction [perfluorooctanoic acid inhibits the reaction [Lipopolysaccharides results in increased secretion of CXCL8 protein]] (PMID 21075133)
- PPP2CA protein promotes the reaction [Dexamethasone inhibits the reaction [Lipopolysaccharides results in increased secretion of CXCL8 protein]] (PMID 22205926)
- PRKCZ protein promotes the reaction [Lipopolysaccharides results in increased expression of CXCL8 mRNA] (PMID 20920494)
- Progesterone inhibits the reaction [[Lipopolysaccharides co-treated with HMGB1 protein] results in increased expression of CXCL8 protein] (PMID 22014880)
- Progesterone inhibits the reaction [Lipopolysaccharides results in increased expression of CXCL8 mRNA] (PMID 22314502)
- Progesterone inhibits the reaction [Lipopolysaccharides results in increased expression of CXCL8 protein] (PMID 22314502)
- [Proteoglycans co-treated with Progesterone] inhibits the reaction [Lipopolysaccharides results in increased expression of CXCL8 mRNA] (PMID 22314502)
- [Proteoglycans co-treated with Progesterone] inhibits the reaction [Lipopolysaccharides results in increased expression of CXCL8 protein] (PMID 22314502)
- Proteoglycans inhibits the reaction [Lipopolysaccharides results in increased expression of CXCL8 mRNA] (PMID 22314502)
- Proteoglycans inhibits the reaction [Lipopolysaccharides results in increased expression of CXCL8 protein] (PMID 22314502)
- protosappanin A inhibits the reaction [Lipopolysaccharides results in increased expression of CXCL8 mRNA] (PMID 37664926)
- protosappanin B inhibits the reaction [Lipopolysaccharides results in increased expression of CXCL8 mRNA] (PMID 37664926)
- pyrazolanthrone inhibits the reaction [Lipopolysaccharides results in increased expression of CXCL8 mRNA] (PMID 26862037)
- pyrazolanthrone inhibits the reaction [Lipopolysaccharides results in increased expression of CXCL8 protein] (PMID 20307528, 21956143, 26862037)
- pyrrolidine dithiocarbamic acid inhibits the reaction [Lipopolysaccharides results in increased expression of CXCL8 mRNA] (PMID 34152691)
- pyrrolidine dithiocarbamic acid inhibits the reaction [Lipopolysaccharides results in increased secretion of CXCL8 protein] (PMID 34152691)
- pyrrolidine dithiocarbamic acid promotes the reaction [atractylodin inhibits the reaction [Lipopolysaccharides results in increased expression of CXCL8 mRNA]] (PMID 34152691)
- pyrrolidine dithiocarbamic acid promotes the reaction [atractylodin inhibits the reaction [Lipopolysaccharides results in increased secretion of CXCL8 protein]] (PMID 34152691)
- Quercetin inhibits the reaction [Lipopolysaccharides results in increased secretion of CXCL8 protein] (PMID 17884996)
- Resveratrol analog inhibits the reaction [Lipopolysaccharides results in increased secretion of CXCL8 protein] (PMID 26335192)
- Resveratrol inhibits the reaction [[Lipopolysaccharides co-treated with IFNG protein] results in increased expression of CXCL8 mRNA] (PMID 15779068)
- Resveratrol inhibits the reaction [[Lipopolysaccharides co-treated with IFNG protein] results in increased expression of CXCL8 protein] (PMID 15779068)
- Resveratrol inhibits the reaction [[Lipopolysaccharides co-treated with Nicotine] results in increased expression of CXCL8 mRNA] (PMID 23199342)
- Resveratrol inhibits the reaction [[Lipopolysaccharides co-treated with Nicotine] results in increased secretion of CXCL8 protein] (PMID 23199342)
- Resveratrol inhibits the reaction [Lipopolysaccharides results in increased expression of CXCL8 mRNA] (PMID 20844277, 21371465)
- Resveratrol inhibits the reaction [Lipopolysaccharides results in increased expression of CXCL8 protein] (PMID 19938227)
- Resveratrol inhibits the reaction [Lipopolysaccharides results in increased secretion of CXCL8 protein] (PMID 20844277)
- Resveratrol promotes the reaction [Lipopolysaccharides results in increased secretion of CXCL8 protein] (PMID 26335192)
- RIGI protein affects the reaction [Lipopolysaccharides results in increased expression of CXCL8 mRNA] (PMID 27183587)
- RIGI protein affects the reaction [TLR4 protein affects the reaction [Lipopolysaccharides results in increased expression of CXCL8 mRNA]] (PMID 27183587)
- [S-(1,2-dichlorovinyl)cysteine affects the susceptibility to Lipopolysaccharides] which results in increased expression of CXCL8 mRNA (PMID 35811015)
- [S-(1,2-dichlorovinyl)cysteine co-treated with Lipopolysaccharides] results in increased expression of CXCL8 mRNA (PMID 35811015)
- SB 203580 inhibits the reaction [Lipopolysaccharides results in increased expression of CXCL8 mRNA] (PMID 11527995, 26862037)
- SB 203580 inhibits the reaction [Lipopolysaccharides results in increased expression of CXCL8 protein] (PMID 20307528, 26862037, 28629242)
- SB 203580 inhibits the reaction [Lipopolysaccharides results in increased secretion of CXCL8 protein] (PMID 12734376, 25915936)
- SB 239063 inhibits the reaction [Lipopolysaccharides results in increased expression of CXCL8 protein] (PMID 21956143)
- Selenocysteine inhibits the reaction [Lipopolysaccharides results in increased expression of CXCL8 mRNA] (PMID 14572605)
- Selenocysteine inhibits the reaction [Lipopolysaccharides results in increased secretion of CXCL8 protein] (PMID 14572605)
- Selenomethionine inhibits the reaction [Lipopolysaccharides results in increased expression of CXCL8 mRNA] (PMID 14572605)
- Selenomethionine inhibits the reaction [Lipopolysaccharides results in increased secretion of CXCL8 protein] (PMID 14572605)
- Silybin inhibits the reaction [Lipopolysaccharides results in increased expression of CXCL8 protein] (PMID 33839235)
- Simvastatin promotes the reaction [Lipopolysaccharides results in increased secretion of CXCL8 protein] (PMID 16387846)
- SIRT1 protein inhibits the reaction [[Lipopolysaccharides co-treated with Nicotine] results in increased expression of CXCL8 mRNA] (PMID 23199342)
- SIRT1 protein promotes the reaction [Resveratrol inhibits the reaction [Lipopolysaccharides results in increased secretion of CXCL8 protein]] (PMID 20844277)
- sodium arsenite promotes the reaction [Lipopolysaccharides results in increased expression of CXCL8 mRNA] (PMID 30635848)
- Sodium Salicylate inhibits the reaction [Lipopolysaccharides results in increased expression of CXCL8 mRNA] (PMID 10328874)
- solithromycin inhibits the reaction [Lipopolysaccharides results in increased secretion of CXCL8 protein] (PMID 23359665)
- sorbinil inhibits the reaction [Lipopolysaccharides results in increased secretion of CXCL8 protein] (PMID 21334316)
- Sulfasalazine inhibits the reaction [Lipopolysaccharides results in increased secretion of CXCL8 protein] (PMID 12135912)
- Terbutaline promotes the reaction [Lipopolysaccharides results in increased expression of CXCL8 mRNA] (PMID 9258252)
- Terbutaline promotes the reaction [Lipopolysaccharides results in increased expression of CXCL8 protein] (PMID 9258252)
- Tetradecanoylphorbol Acetate promotes the reaction [Lipopolysaccharides results in increased expression of CXCL8 mRNA] (PMID 20920494)
- Tetradecanoylphorbol Acetate promotes the reaction [Lipopolysaccharides results in increased expression of CXCL8 protein] (PMID 20920494)
- [Theophylline co-treated with Dexamethasone] inhibits the reaction [Lipopolysaccharides results in increased secretion of CXCL8 protein] (PMID 12070353)
- Theophylline promotes the reaction [Dexamethasone inhibits the reaction [Lipopolysaccharides results in increased secretion of CXCL8 protein]] (PMID 15337792)
- TLR4 affects the reaction [Lipopolysaccharides results in increased expression of CXCL8 protein] (PMID 21956143)
- TLR4 mutant form inhibits the reaction [[Lipopolysaccharides co-treated with HMGB1 protein] results in increased expression of CXCL8 protein] (PMID 22014880)
- TLR4 protein affects the reaction [Lipopolysaccharides results in increased expression of CXCL8 mRNA] (PMID 27183587)
- TLR4 protein affects the reaction [Lipopolysaccharides results in increased secretion of CXCL8 protein] (PMID 27183587)
- TLR4 protein affects the reaction [RIGI protein affects the reaction [Lipopolysaccharides results in increased expression of CXCL8 mRNA]] (PMID 27183587)
- Tosylphenylalanyl Chloromethyl Ketone inhibits the reaction [Lipopolysaccharides results in increased expression of CXCL8 protein] (PMID 21956143)
- tricetin inhibits the reaction [Lipopolysaccharides results in increased secretion of CXCL8 protein] (PMID 17884996)
- trichostatin A promotes the reaction [Lipopolysaccharides results in increased expression of and results in increased secretion of CXCL8 protein] (PMID 12470611)
- U 0126 affects the reaction [Lipopolysaccharides results in increased expression of CXCL8 protein] (PMID 21956143)
- Vehicle Emissions inhibits the reaction [Lipopolysaccharides results in increased expression of CXCL8 protein] (PMID 23236439)
- VX-745 inhibits the reaction [Lipopolysaccharides results in increased expression of CXCL8 protein] (PMID 28629242)
- Zinc deficiency promotes the reaction [Lipopolysaccharides results in increased expression of CXCL8 mRNA] (PMID 30635848)
- Zinc deficiency promotes the reaction [Lipopolysaccharides results in increased secretion of CXCL8 protein] (PMID 30635848)
- Zinc inhibits the reaction [Lipopolysaccharides results in increased expression of and results in increased secretion of CXCL8 protein] (PMID 21035309)
- Cadmium inhibits the reaction [Lipopolysaccharides results in increased expression of CXCL9 mRNA] (PMID 27496894)
- coagulin-L inhibits the reaction [Lipopolysaccharides results in increased expression of CXCL9 protein] (PMID 27568862)
- Dexamethasone inhibits the reaction [Lipopolysaccharides results in increased expression of CXCL9 protein] (PMID 27568862)
- S-(1,2-dichlorovinyl)cysteine inhibits the reaction [Lipopolysaccharides results in increased expression of CXCL9 mRNA] (PMID 35811015)
- doramapimod inhibits the reaction [Lipopolysaccharides results in decreased expression of CXCR1 protein] (PMID 14997032)
- doramapimod inhibits the reaction [Lipopolysaccharides results in decreased expression of CXCR2 protein] (PMID 14997032)
- [S-(1,2-dichlorovinyl)cysteine affects the susceptibility to Lipopolysaccharides] which results in increased expression of CXCR2 mRNA (PMID 35811015)
- [S-(1,2-dichlorovinyl)cysteine co-treated with Lipopolysaccharides] results in decreased expression of CXCR2 mRNA (PMID 35811015)
- SB 203580 inhibits the reaction [Lipopolysaccharides results in decreased expression of CXCR2 protein] (PMID 10950785)
- [S-(1,2-dichlorovinyl)cysteine affects the susceptibility to Lipopolysaccharides] which results in increased expression of CXCR3 mRNA (PMID 35811015)
- [S-(1,2-dichlorovinyl)cysteine co-treated with Lipopolysaccharides] results in decreased expression of CXCR3 mRNA (PMID 35811015)
- [S-(1,2-dichlorovinyl)cysteine affects the susceptibility to Lipopolysaccharides] which results in increased expression of CXORF58 mRNA (PMID 35811015)
- [S-(1,2-dichlorovinyl)cysteine co-treated with Lipopolysaccharides] results in increased expression of CXORF58 mRNA (PMID 35811015)
- [S-(1,2-dichlorovinyl)cysteine affects the susceptibility to Lipopolysaccharides] which results in increased expression of CYB5RL mRNA (PMID 35811015)
- [Acetaminophen co-treated with Lipopolysaccharides] results in increased expression of CYBA mRNA (PMID 31059760)
- CYBA protein affects the reaction [Lipopolysaccharides results in increased expression of ICAM1 mRNA] (PMID 18414230)
- CYBA protein affects the reaction [Lipopolysaccharides results in increased expression of ICAM1 protein] (PMID 18414230)
- CYBB mutant form inhibits the reaction [Lipopolysaccharides results in increased expression of PTGS2 protein] (PMID 24967690)
- N-(4-O-glycerol-3-methoxybenzyl)nonivamide inhibits the reaction [Lipopolysaccharides results in increased expression of CYBB protein] (PMID 17855475)
- [S-(1,2-dichlorovinyl)cysteine affects the susceptibility to Lipopolysaccharides] which results in increased expression of CYLD mRNA (PMID 35811015)
- Lipopolysaccharides inhibits the reaction [Dehydroepiandrosterone results in decreased activity of CYP19A1 protein] (PMID 10657851)
- [indirubin-3'-monoxime co-treated with Tetradecanoylphorbol Acetate co-treated with Lipopolysaccharides] results in increased expression of CYP1A1 mRNA (PMID 18958680)
- [Lipopolysaccharides co-treated with IFNG protein] promotes the reaction [3,4,5,3',4'-pentachlorobiphenyl results in increased expression of CYP1A1 mRNA] (PMID 30768972)
- Lipopolysaccharides promotes the reaction [6-formylindolo(3,2-b)carbazole results in increased expression of CYP1A1 mRNA] (PMID 27783115)
- Lipopolysaccharides promotes the reaction [Tetrachlorodibenzodioxin results in increased expression of CYP1A1 mRNA] (PMID 24302727, 27783115)
- prolinedithiocarbamate inhibits the reaction [Lipopolysaccharides results in increased expression of CYP1A1 mRNA] (PMID 24302727)
- [S-(1,2-dichlorovinyl)cysteine affects the susceptibility to Lipopolysaccharides] which results in increased expression of CYP1A1 mRNA (PMID 35811015)
- [S-(1,2-dichlorovinyl)cysteine co-treated with Lipopolysaccharides] results in increased expression of CYP1A1 mRNA (PMID 35811015)
- [NAT10 protein affects the susceptibility to Lipopolysaccharides] which affects the expression of CYP24A1 mRNA (PMID 35877022)
- S-(1,2-dichlorovinyl)cysteine inhibits the reaction [Lipopolysaccharides results in increased expression of CYP26B1 mRNA] (PMID 35811015)
- IFNG protein promotes the reaction [Lipopolysaccharides results in increased expression of CYP27B1 mRNA] (PMID 16355272)
- pyrrolidine dithiocarbamic acid inhibits the reaction [Lipopolysaccharides results in decreased expression of CYP2A13 mRNA] (PMID 23884085)
- Lipopolysaccharides affects the reaction [CYP2E1 protein results in increased metabolism of Dimethylnitrosamine] (PMID 16235733)
- [usnic acid co-treated with Lipopolysaccharides] results in decreased expression of CYP2E1 mRNA (PMID 22777745)
- S-(1,2-dichlorovinyl)cysteine inhibits the reaction [Lipopolysaccharides results in decreased expression of CYP2T1P mRNA] (PMID 35811015)
- [S-(1,2-dichlorovinyl)cysteine affects the susceptibility to Lipopolysaccharides] which results in increased expression of CYP3A5 mRNA (PMID 35811015)
- [S-(1,2-dichlorovinyl)cysteine co-treated with Lipopolysaccharides] results in increased expression of CYP3A5 mRNA (PMID 35811015)
- [S-(1,2-dichlorovinyl)cysteine affects the susceptibility to Lipopolysaccharides] which results in increased expression of CYP4F22 mRNA (PMID 35811015)
- [S-(1,2-dichlorovinyl)cysteine co-treated with Lipopolysaccharides] results in decreased expression of CYP4F22 mRNA (PMID 35811015)
- [S-(1,2-dichlorovinyl)cysteine affects the susceptibility to Lipopolysaccharides] which results in increased expression of CYP4F3 mRNA (PMID 35811015)
- [S-(1,2-dichlorovinyl)cysteine co-treated with Lipopolysaccharides] results in increased expression of CYP4F3 mRNA (PMID 35811015)
- [S-(1,2-dichlorovinyl)cysteine affects the susceptibility to Lipopolysaccharides] which results in increased expression of CYP51A1-AS1 mRNA (PMID 35811015)
- [S-(1,2-dichlorovinyl)cysteine affects the susceptibility to Lipopolysaccharides] which results in increased expression of CYP51A1P3 mRNA (PMID 35811015)
- [S-(1,2-dichlorovinyl)cysteine affects the susceptibility to Lipopolysaccharides] which results in increased expression of CYP7A1 mRNA (PMID 35811015)
- [S-(1,2-dichlorovinyl)cysteine co-treated with Lipopolysaccharides] results in increased expression of CYP7A1 mRNA (PMID 35811015)
- [usnic acid co-treated with Lipopolysaccharides] results in decreased expression of CYP7A1 mRNA (PMID 22777745)
- Plant Extracts affects the reaction [Lipopolysaccharides affects the expression of CYP7B1 mRNA] (PMID 28070326)
- [S-(1,2-dichlorovinyl)cysteine affects the susceptibility to Lipopolysaccharides] which results in increased expression of CYP7B1 mRNA (PMID 35811015)
- [S-(1,2-dichlorovinyl)cysteine co-treated with Lipopolysaccharides] results in increased expression of CYP7B1 mRNA (PMID 35811015)
- [S-(1,2-dichlorovinyl)cysteine affects the susceptibility to Lipopolysaccharides] which results in increased expression of CYSLTR1 mRNA (PMID 35811015)
- [S-(1,2-dichlorovinyl)cysteine co-treated with Lipopolysaccharides] results in decreased expression of CYSLTR1 mRNA (PMID 35811015)
- [S-(1,2-dichlorovinyl)cysteine affects the susceptibility to Lipopolysaccharides] which results in increased expression of CYSLTR2 mRNA (PMID 35811015)
- [S-(1,2-dichlorovinyl)cysteine co-treated with Lipopolysaccharides] results in decreased expression of CYSLTR2 mRNA (PMID 35811015)
- [NAT10 protein affects the susceptibility to Lipopolysaccharides] which affects the expression of CYSTM1 mRNA (PMID 35877022)
- [S-(1,2-dichlorovinyl)cysteine affects the susceptibility to Lipopolysaccharides] which results in increased expression of DAB2 mRNA (PMID 35811015)
- [S-(1,2-dichlorovinyl)cysteine affects the susceptibility to Lipopolysaccharides] which results in increased expression of DACT1 mRNA (PMID 35811015)
- [S-(1,2-dichlorovinyl)cysteine affects the susceptibility to Lipopolysaccharides] which results in increased expression of DACT3 mRNA (PMID 35811015)
- [Acetaminophen co-treated with Lipopolysaccharides] results in decreased expression of DARS2 mRNA (PMID 31059760)
- [NAT10 protein affects the susceptibility to Lipopolysaccharides] which affects the expression of DAZAP2 mRNA (PMID 35877022)
- [S-(1,2-dichlorovinyl)cysteine affects the susceptibility to Lipopolysaccharides] which results in increased expression of DBN1 mRNA (PMID 35811015)
- [S-(1,2-dichlorovinyl)cysteine co-treated with Lipopolysaccharides] results in decreased expression of DBN1 mRNA (PMID 35811015)
- [S-(1,2-dichlorovinyl)cysteine affects the susceptibility to Lipopolysaccharides] which results in increased expression of DCAF12L2 mRNA (PMID 35811015)
- [S-(1,2-dichlorovinyl)cysteine co-treated with Lipopolysaccharides] results in increased expression of DCAF12L2 mRNA (PMID 35811015)
- [S-(1,2-dichlorovinyl)cysteine co-treated with Lipopolysaccharides] results in increased expression of DCAF4L1 mRNA (PMID 35811015)
- [NAT10 protein affects the susceptibility to Lipopolysaccharides] which affects the expression of DCBLD2 mRNA (PMID 35877022)
- [S-(1,2-dichlorovinyl)cysteine affects the susceptibility to Lipopolysaccharides] which results in increased expression of DCDC2 mRNA (PMID 35811015)
- [S-(1,2-dichlorovinyl)cysteine co-treated with Lipopolysaccharides] results in decreased expression of DCHS1 mRNA (PMID 35811015)
- [S-(1,2-dichlorovinyl)cysteine co-treated with Lipopolysaccharides] results in decreased expression of DCLK2 mRNA (PMID 35811015)
- [S-(1,2-dichlorovinyl)cysteine affects the susceptibility to Lipopolysaccharides] which results in increased expression of DCSTAMP mRNA (PMID 35811015)
- [S-(1,2-dichlorovinyl)cysteine affects the susceptibility to Lipopolysaccharides] which results in increased expression of DCT mRNA (PMID 35811015)
- [S-(1,2-dichlorovinyl)cysteine affects the susceptibility to Lipopolysaccharides] which results in increased expression of DCUN1D3 mRNA (PMID 35811015)
- [usnic acid co-treated with Lipopolysaccharides] results in decreased expression of DDB1 mRNA (PMID 22777745)
- 3-methyladenine promotes the reaction [Lipopolysaccharides results in increased expression of DDIT3 protein] (PMID 28245985)
- 4-phenylbutyric acid inhibits the reaction [Lipopolysaccharides results in increased expression of DDIT3 protein] (PMID 28245985, 33677747)
- betadex inhibits the reaction [Lipopolysaccharides results in increased expression of DDIT3 protein] (PMID 33677747)
- ginsenoside Rg1 inhibits the reaction [Lipopolysaccharides results in increased expression of DDIT3 protein] (PMID 30918470)
- MIR590 mRNA inhibits the reaction [Lipopolysaccharides results in increased expression of DDIT3 protein] (PMID 33677747)
- SREBF2 protein affects the reaction [Lipopolysaccharides results in increased expression of DDIT3 protein] (PMID 33677747)
- UBE2I protein inhibits the reaction [Lipopolysaccharides results in increased expression of DDIT3 protein] (PMID 33677747)
- [NAT10 protein affects the susceptibility to Lipopolysaccharides] which affects the expression of DDIT4 mRNA (PMID 35877022)
- [S-(1,2-dichlorovinyl)cysteine affects the susceptibility to Lipopolysaccharides] which results in increased expression of DDIT4 mRNA (PMID 35811015)
- [S-(1,2-dichlorovinyl)cysteine co-treated with Lipopolysaccharides] results in increased expression of DDIT4 mRNA (PMID 35811015)
- [S-(1,2-dichlorovinyl)cysteine affects the susceptibility to Lipopolysaccharides] which results in increased expression of DDIT4-AS1 mRNA (PMID 35811015)
- [S-(1,2-dichlorovinyl)cysteine affects the susceptibility to Lipopolysaccharides] which results in increased expression of DDIT4L mRNA (PMID 35811015)
- [S-(1,2-dichlorovinyl)cysteine co-treated with Lipopolysaccharides] results in decreased expression of DDIT4L mRNA (PMID 35811015)
- [S-(1,2-dichlorovinyl)cysteine affects the susceptibility to Lipopolysaccharides] which results in increased expression of DDR1 mRNA (PMID 35811015)
- [Lipopolysaccharides co-treated with Resveratrol] results in decreased expression of DDX21 mRNA (PMID 26667767)
- [S-(1,2-dichlorovinyl)cysteine affects the susceptibility to Lipopolysaccharides] which results in increased expression of DDX21 mRNA (PMID 35811015)
- [S-(1,2-dichlorovinyl)cysteine affects the susceptibility to Lipopolysaccharides] which results in increased expression of DDX59-AS1 mRNA (PMID 35811015)
- [S-(1,2-dichlorovinyl)cysteine co-treated with Lipopolysaccharides] results in increased expression of DDX59-AS1 mRNA (PMID 35811015)
- [S-(1,2-dichlorovinyl)cysteine affects the susceptibility to Lipopolysaccharides] which results in increased expression of DDX60 mRNA (PMID 35811015)
- [S-(1,2-dichlorovinyl)cysteine affects the susceptibility to Lipopolysaccharides] which results in increased expression of DEF6 mRNA (PMID 35811015)
- [S-(1,2-dichlorovinyl)cysteine co-treated with Lipopolysaccharides] results in decreased expression of DEF6 mRNA (PMID 35811015)
- [S-(1,2-dichlorovinyl)cysteine affects the susceptibility to Lipopolysaccharides] which results in increased expression of DEFB124 mRNA (PMID 35811015)
- [S-(1,2-dichlorovinyl)cysteine co-treated with Lipopolysaccharides] results in increased expression of DEFB124 mRNA (PMID 35811015)
- Estradiol promotes the reaction [Lipopolysaccharides results in increased expression of DEFB4A protein] (PMID 19819163)
- [Lipopolysaccharides co-treated with Estradiol] results in increased expression of DEFB4A mRNA (PMID 19819163)
- Lipopolysaccharides inhibits the reaction [Progesterone results in increased expression of DEFB4A mRNA] (PMID 19819163)
- [S-(1,2-dichlorovinyl)cysteine co-treated with Lipopolysaccharides] results in decreased expression of DENND1B mRNA (PMID 35811015)
- [S-(1,2-dichlorovinyl)cysteine co-treated with Lipopolysaccharides] results in decreased expression of DENND2B mRNA (PMID 35811015)
- [S-(1,2-dichlorovinyl)cysteine affects the susceptibility to Lipopolysaccharides] which results in increased expression of DENND4A mRNA (PMID 35811015)
- [S-(1,2-dichlorovinyl)cysteine affects the susceptibility to Lipopolysaccharides] which results in increased expression of DENND5A mRNA (PMID 35811015)
- [S-(1,2-dichlorovinyl)cysteine co-treated with Lipopolysaccharides] results in decreased expression of DEPDC1 mRNA (PMID 35811015)
- [S-(1,2-dichlorovinyl)cysteine affects the susceptibility to Lipopolysaccharides] which results in increased expression of DEPP1 mRNA (PMID 35811015)
- [S-(1,2-dichlorovinyl)cysteine affects the susceptibility to Lipopolysaccharides] which results in increased expression of DEPTOR mRNA (PMID 35811015)
- [S-(1,2-dichlorovinyl)cysteine affects the susceptibility to Lipopolysaccharides] which results in increased expression of DEUP1 mRNA (PMID 35811015)
- [S-(1,2-dichlorovinyl)cysteine co-treated with Lipopolysaccharides] results in increased expression of DEUP1 mRNA (PMID 35811015)
- [S-(1,2-dichlorovinyl)cysteine affects the susceptibility to Lipopolysaccharides] which results in increased expression of DGAT2L7P mRNA (PMID 35811015)
- [S-(1,2-dichlorovinyl)cysteine co-treated with Lipopolysaccharides] results in increased expression of DGKB mRNA (PMID 35811015)
- S-(1,2-dichlorovinyl)cysteine inhibits the reaction [Lipopolysaccharides results in decreased expression of DGKG mRNA] (PMID 35811015)
- [S-(1,2-dichlorovinyl)cysteine affects the susceptibility to Lipopolysaccharides] which results in increased expression of DGKI mRNA (PMID 35811015)
- [S-(1,2-dichlorovinyl)cysteine co-treated with Lipopolysaccharides] results in increased expression of DGKI mRNA (PMID 35811015)
- [S-(1,2-dichlorovinyl)cysteine affects the susceptibility to Lipopolysaccharides] which results in increased expression of DHRS2 mRNA (PMID 35811015)
- [S-(1,2-dichlorovinyl)cysteine co-treated with Lipopolysaccharides] results in increased expression of DHRS2 mRNA (PMID 35811015)
- [S-(1,2-dichlorovinyl)cysteine co-treated with Lipopolysaccharides] results in decreased expression of DHRS3 mRNA (PMID 35811015)
- S-(1,2-dichlorovinyl)cysteine inhibits the reaction [Lipopolysaccharides results in decreased expression of DHRS4L1 mRNA] (PMID 35811015)
- [S-(1,2-dichlorovinyl)cysteine co-treated with Lipopolysaccharides] results in decreased expression of DHRS9 mRNA (PMID 35811015)
- [S-(1,2-dichlorovinyl)cysteine affects the susceptibility to Lipopolysaccharides] which results in increased expression of DHX58 mRNA (PMID 35811015)
- Lipopolysaccharides promotes the reaction [RELA protein results in increased expression of DIO2 mRNA] (PMID 16728495)
- RELA protein promotes the reaction [Lipopolysaccharides results in increased expression of DIO2 mRNA] (PMID 16728495)
- [S-(1,2-dichlorovinyl)cysteine affects the susceptibility to Lipopolysaccharides] which results in increased expression of DIO2 mRNA (PMID 35811015)
- [S-(1,2-dichlorovinyl)cysteine co-treated with Lipopolysaccharides] results in increased expression of DIO2 mRNA (PMID 35811015)
- Sulfasalazine inhibits the reaction [Lipopolysaccharides results in increased activity of DIO2 protein] (PMID 16728495)
- Sulfasalazine inhibits the reaction [RELA protein promotes the reaction [Lipopolysaccharides results in increased expression of DIO2 mRNA]] (PMID 16728495)
- [S-(1,2-dichlorovinyl)cysteine co-treated with Lipopolysaccharides] results in decreased expression of DIRAS1 mRNA (PMID 35811015)
- [S-(1,2-dichlorovinyl)cysteine affects the susceptibility to Lipopolysaccharides] which results in increased expression of DIRAS2 mRNA (PMID 35811015)
- [S-(1,2-dichlorovinyl)cysteine affects the susceptibility to Lipopolysaccharides] which results in increased expression of DIRC1 mRNA (PMID 35811015)
- [S-(1,2-dichlorovinyl)cysteine co-treated with Lipopolysaccharides] results in increased expression of DIRC1 mRNA (PMID 35811015)
- [S-(1,2-dichlorovinyl)cysteine affects the susceptibility to Lipopolysaccharides] which results in increased expression of DISC1 mRNA (PMID 35811015)
- [S-(1,2-dichlorovinyl)cysteine co-treated with Lipopolysaccharides] results in decreased expression of DISC1 mRNA (PMID 35811015)
- [S-(1,2-dichlorovinyl)cysteine affects the susceptibility to Lipopolysaccharides] which results in increased expression of DISC1FP1 mRNA (PMID 35811015)
- [S-(1,2-dichlorovinyl)cysteine co-treated with Lipopolysaccharides] results in increased expression of DISC1FP1 mRNA (PMID 35811015)
- [S-(1,2-dichlorovinyl)cysteine affects the susceptibility to Lipopolysaccharides] which results in increased expression of DISP2 mRNA (PMID 35811015)
